MNXR131973: alkylglycerophosphoethanolamine phosphodiesterase

Reaction: Unknown (MNXM1104963) = CPF4 (MNXM167478) + H2O (WATER)
Not balanced or not checked.
EC numbers: 3.1.4.39 (alkylglycerophosphoethanolamine phosphodiesterase)

The same reaction in each source database:
- SABIO-RK 13356: H2O + CPF4 = Unknown
